RAS pathway is prognostic in breast cancer
RAS pathway biomarkers for breast cancer prognosis. Lauren L. Siewertsz van Reesema, et al. Clin Lab Int. 2016 Nov;40:18-23. PMC5455995, F1

RAS pathway is prognostic in breast cancer. (A) A schematic illustration of the EGFR/HER2/RAS signalling pathway is shown. The two upstream receptors, EGFR/HER2, the midstream kinases, phospho-ERK, and the most downstream signalling gatekeeper, SIAH E3 ligase, were highlighted. (B) SIAH and/or EGFR expression can be used to monitor tumour responses and identify resistant tumour clones post-NST and strategy patients. The therapy-induced changes in SIAH and EGFR expression, are highly prognostic in identifying effective/ineffective therapies, differentiating partial responders, identifying resistant tumour clones and predicting remission/relapse in breast cancer patients with lymph node metastases at first line therapy. EGFR, epidermal growth factor receptor; MAPK, mitogen-activate protein kinase; MEK, mitogen-activate protein kinase kinase; NST, neoadjuvant systemic therapy; RAF, rapidly accelerated fi brosarcoma; SIAH, seven in absentia homologue. (Adapted from van Reesema et al. SIAH and EGFR, two RAS pathway biomarkers, are highly prognostic in locally advanced and metastatic breast cancer. EBioMedicine 2016; 11: 183–198 []).
